Type: complex
Organism: Homo sapiens

Curated causal relations that act on it:
ATP8B2 (Phospholipid-transporting ATPase ID) is a component of [this complex].
  Evidence (PMID 30509129; Homo sapiens): P4-ATPases, a subfamily of the P-type ATPase super-family, are conserved in all eukaryotes (Table 1) (33, 34). P4-ATPases form heteromeric complexes with members of the CDC50 protein family. CDC50 proteins are reminiscent of the β-subunit of oligomeric P2C-ATPases such as Na+/K+ and H+/K+ pumps, another subfamily of the P-type ATPase superfamily (Fig. 1) (18, 35–38). Most human P4-ATPases form heterodimers with CDC50 proteins, which contain 2 transmembrane (TM) segments and a glycosylated exoplasmic domain (Fig. 1) (25, 29, 37, 39–41). Mammalian CDC50A and CDC50B seem to be expressed in many tissues, whereas CDC50C is specifically expressed in spermatocytes and spermatids

TMEM30A (Cell cycle control protein 50A) is a component of [this complex].
  Evidence (PMID 30509129; Homo sapiens): P4-ATPases, a subfamily of the P-type ATPase super-family, are conserved in all eukaryotes (Table 1) (33, 34). P4-ATPases form heteromeric complexes with members of the CDC50 protein family. CDC50 proteins are reminiscent of the β-subunit of oligomeric P2C-ATPases such as Na+/K+ and H+/K+ pumps, another subfamily of the P-type ATPase superfamily (Fig. 1) (18, 35–38). Most human P4-ATPases form heterodimers with CDC50 proteins, which contain 2 transmembrane (TM) segments and a glycosylated exoplasmic domain (Fig. 1) (25, 29, 37, 39–41). Mammalian CDC50A and CDC50B seem to be expressed in many tissues, whereas CDC50C is specifically expressed in spermatocytes and spermatids

Regulated entity: ATP8B2-CDC50A P4-ATPase complex
Identifier: SIGNOR-C672
Members: TMEM30A, ATP8B2